KCNJ8 (Homo sapiens): relations recorded in PathBank
Pathway Commons derived these pairs by rule from the database's reactions. Any PMIDs belong to those reactions, and may not test the pair.

KCNJ8 catalyses a step that follows the step catalysed by SLC12A1 [PMID 7629105, 8640224, 9023774, 9230439, 9452476, 9831708 and 53 more].
KCNJ8 catalyses a step that precedes the step catalysed by SLC12A1 [PMID 7629105, 8640224, 9023774, 9230439, 9355073, 9452476 and 55 more].